Gas Chromatography/Mass Spectrometry-Based Metabolomic Profiling Reveals Alterations in Mouse Plasma and Liver in Response to Fava Beans
Gas Chromatography/Mass Spectrometry-Based Metabolomic Profiling Reveals Alterations in Mouse Plasma and Liver in Response to Fava Beans. Man Xiao, et al. PLoS One. 2016;11(3):e0151103. PMC4794218, Fig 6

Putative metabolic pathways were inferred from changes in the plasma and liver levels of intermediates in the G6PDx-FB mice. Red indicates the significantly elevated metabolites relative to those in the controls. Green indicates significantly reduced metabolites relative to those of the controls.

Text mining of the figure suggests these Homo sapiens genes: WDTC1
